EC 4.3.2.8: gamma-glutamylamine cyclotransferase

Reaction catalysed:
- epsilon-(gamma-L-glutamyl)-L-lysine = 5-oxo-L-proline + L-lysine
Comments:
- The enzyme, found in vertebrates, has no activity toward alpha-(gamma-L-glutamyl)-L-amino acids (cf. EC 4.3.2.9).
- The enzyme acts as a cyclotransferase, cleaving the amide bond via transamidation using the alpha-amine of the gamma-L-glutamyl residue, releasing it as the cyclic 5-oxo-L-proline.
Class: Lyases (EC 4.-.-.-) > Carbon-nitrogen lyases (EC 4.3.-.-) > Lyases acting on amides, amidines, etc (EC 4.3.2.-)
Rhea reactions: epsilon-(gamma-L-glutamyl)-L-lysine = 5-oxo-L-proline + L-lysine (RHEA:16961)

Swiss-Prot proteins (8 in 6 organisms):
- Bos taurus (Bovine): GGACT (Q0VFX9)
- Danio rerio (Zebrafish) (Brachydanio rerio): ggact.1 (A0JMM9), ggact.2 (Q66I06), ggact.3 (A3KNL6)
- Homo sapiens (Human): GGACT (Q9BVM4)
- Mus musculus (Mouse): Ggact (Q923B0)
- Rattus norvegicus (Rat): Ggact (Q4KM86)
- Xenopus laevis (African clawed frog): ggact (Q66KX0)
